Cysltr2: innate immunity interactions
Curated in InnateDB. Organism: Mus musculus.

- Tal1 interacts with Cysltr2 (physical association; Cysltr2 dna). chromatin immunoprecipitation assay, hematopoietic progenitor cell, hematopoietic cell line, PMID 19346495